# H3C15
Type: protein
Organism: Homo sapiens
Identifier: Q71DI3
Protein name: Histone H3.2

Curated causal relations that act on it:
1. SIRT7 (NAD-dependent protein deacetylase sirtuin-7) up-regulates the activity of H3C15 by deacetylation at Lys37 (APATGGVkKPHRYRP), Lys19 (TGGKAPRkQLATKAA), Lys38 (PATGGVKkPHRYRPG).
  Evidence (PMID 30653310): Besides confirming the previously reported histone H3K18 deacylation activity, our results revealed that SIRT7 has an astonishingly high activity to catalyze deacylation of H3K36 and is also catalytically active to deacylate H3K37.
  Evidence (PMID 22722849): SIRT7 links H3K18 deacetylation to maintenance of oncogenic transformation. Genome-wide binding studies reveal that SIRT7 binds to promoters of a specific set of gene targets, where it deacetylates H3K18Ac and promotes transcriptional repression.
2. KDM3A (Lysine-specific demethylase 3A) up-regulates the activity of H3C15 by demethylation at Lys10 (RTKQTARkSTGGKAP).
  Evidence (PMID 16603237; Homo sapiens): Using a biochemical assay coupled with chromatography, we have purified a JmjC domain-containing protein, JHDM2A, which specifically demethylates mono- and dimethyl-H3K9.
3. SLBP (Histone RNA hairpin-binding protein) increases the expression of H3C15 by translation regulation.
  Evidence (PMID 19155325; Homo sapiens, U2-OS cell): Synthesis of mature histone mRNA requires only a single processing reaction: an endonucleolytic cleavage between a conserved stem-loop and a purine-rich downstream element to form the 3' end. The stem-loop binding protein (SLBP) is required for processing, and following processing, histone mRNA is transported to the cytoplasm, where SLBP participates in translation of the histone mRNA We used radiolabeled probes generated by PCR targeting the open reading frame (ORF) to detect histones H2A, H2B, H3, H4, and H1 and used 7SK snRNA as a loading control (Fig. 2A). The abundance of histone H2A, H2B, H3, and H4 mRNAs is reduced to 37% to 70% of control levels in the SLBP knockdown cells when compared to the C2 control.
4. KAT2A (Histone acetyltransferase KAT2A) down-regulates the activity of H3C15 by acetylation at Lys15 (ARKSTGGkAPRKQLA), Lys10 (RTKQTARkSTGGKAP); acting in SAGA complex.
  Evidence (PMID 34811519; Homo sapiens; Acetlyation of H3 causes transcriptional activation, thus has an inhibitory role on H3): The HAT module within the SAGA and ADA complexes acetylates histone H3, mainly on residues K9 and K14.
5. KAT2B (Histone acetyltransferase KAT2B) down-regulates the activity of H3C15 by acetylation at Lys15 (ARKSTGGkAPRKQLA), Lys10 (RTKQTARkSTGGKAP); acting in SAGA complex.
  Evidence (PMID 34811519; Homo sapiens; Acetlyation of H3 causes transcriptional activation, thus has an inhibitory role on H3): The HAT module within the SAGA and ADA complexes acetylates histone H3, mainly on residues K9 and K14.
6. SAGA complex (complex: ATXN7, SUPT3H, TADA3, TAF5L, SUPT7L, TAF10, ATXN7L3, TAF1A, TAF12, TAF9, TAF2, TAF8, TADA2B, SUPT20H, KAT2A, KAT2B, TADA1, SGF29, ENY2, USP22, TRRAP, TAF6L) down-regulates the activity of H3C15 by acetylation at Lys15 (ARKSTGGkAPRKQLA), Lys10 (RTKQTARkSTGGKAP).
  Evidence (PMID 34811519; Homo sapiens; Acetlyation of H3 causes transcriptional activation, thus has an inhibitory role on H3): The HAT module within the SAGA and ADA complexes acetylates histone H3, mainly on residues K9 and K14.
7. BAZ2B (Bromodomain adjacent to zinc finger domain protein 2B) down-regulates the activity of H3C15 by binding; target modified by acetylation:Lys15.
  Evidence (PMID 31999386; Homo sapiens): The BAZ2B bromodomain has been shown to bind to acetylated H3K14 (H3K14ac), whose presence at promoter regions is generally associated with gene activation. This suggests a potential role for BAZ2B in transcriptional activation.
8. Sin3B_complex (complex: SIN3B, HDAC1, PHF12, MORF4L1) down-regulates the activity of H3C15 by binding.
  Evidence (PMID 21041486; Homo sapiens, HEK-293 cell): We report here the identification of a mammalian complex containing the corepressor Sin3B, the histone deacetylase HDAC1, Mrg15, and the PHD finger-containing Pf1 and show that this complex plays important roles in regulation of transcription. Sin3B, Pf1, Mrg15, and HDAC1 associate within a stable complex that binds H3K4me3/H3K36me3-enriched nucleosomes. We identify mammalian Pf1, a PHD finger protein, as a homologue of Rco1, and show that all four components, Sin3B, HDAC1, Mrg15, and Pf1, can form a stable complex, which is recruited downstream of the transcriptional start site through complex interactions with histones. these results indicate that the Pf1/Sin3B-containing complex is recruited at discrete sites within actively transcribed loci, likely through its interaction with H3K4me3/H3K36me3-enriched chromatin.